A human gene variant entry

[Variations]
mutations; OmimVar: 603113

[Networks]
Chromosome cohesion and segregation (nt06512)

[Diseases]
Small cell lung cancer (H00013)
Non-small cell lung cancer (H00014)

This variant is PPP2R1B mutation.
KEGG variant 5519v1, Homo sapiens
Type: 
Gene: PPP2R1B  protein phosphatase 2 scaffold subunit Abeta

[References]
Wang SS et al. Alterations of the PPP2R1B gene in human lung and colon cancer. Science 282:284-7 (1998) PMID:9765152
